methylglyoxal degradation I

Organisms with evidence: Escherichia coli K-12 substr. MG1655, Homo sapiens, Pseudomonas putida, Saccharomyces cerevisiae
Source: MetaCyc

Identifier: PWY-5386
Pathway class: Methylglyoxal Detoxification
Part of: superpathway of methylglyoxal degradation
Linked pathways: pyruvate -> pyruvate decarboxylation to acetyl CoA I; methylglyoxal -> L-threonine degradation III (to methylglyoxal)
Expected taxonomic range: Metazoa; Bacteria
Key reactions: lactoylglutathione lyase; RXN-20917
References: PMID 15987839, 12127981, 10597025, 497162

Summary:
General Background

Methylglyoxal is produced in small amounts during glycolysis (via glycerone phosphate), fatty acid metabolism (via acetone), and protein metabolism (via aminoacetone). Methylglyoxal is highly toxic, most likely as a result of its interaction with protein side chains (see [PMID 10597025] for a review). There are several pathways for the detoxification of methylglyoxal, based on different enzymes that are able to convert methylglyoxal to less toxic compounds. These enzymes include glyoxalase enzymes, methylglyoxal reductases, aldose reductases, aldehyde reductases and methylglyoxal dehydrogenases.

About This Pathway

The glyoxalase system is probably the most common pathway that catalyzes the conversion of methylglyoxal to a less toxic product. In this pathway, methylglyoxal is converted to (R)-lactate via the intermediate (R)-S-lactoylglutathione by 2 enzymes:

glyoxalase I isomerizes the hemithioacetal that is formed non-enzymatically from methylglyoxal and glutathione to (R)-S-lactoylglutathione. glyoxalase II hydrolyzes the thioester to (R)-lactate regenerating the glutathione in the process.

The fate of (R)-lactate has been less well characterized. The most likely scenario is its conversion to pyruvate by the action of D-lactate dehydrogenase, a flavoprotein specific to the D-form of lactate [PMID 497162, 12127981].

The pathway is ubiquitous in biological life, taking place in the cytosol of prokaryotes and the mitochondria of eukaryotes [PMID 15987839].

Steps:
1. methylglyoxal + glutathione <=> (R)-S-lactoylglutathione (EC 4.4.1.5; GLYOXI-RXN)
   enzyme: glyoxalase I [Saccharomyces cerevisiae], encoded by glo1 (YML004C); activated by Zn2+ (allosteric)
   enzyme: glyoxalase I [Escherichia coli], encoded by gloA (b1651); cofactors: Ni2+; located in cytosol
   enzyme: glyoxalase I [Pseudomonas putida], encoded by gloA (P16635)
   enzyme: glyoxalase I [Pseudomonas putida], encoded by gloA (P16635); activated by Zn2+ (allosteric)
2. (R)-S-lactoylglutathione + H2O => H+ + glutathione + (R)-lactate (EC 3.1.2.6; GLYOXII-RXN)
   enzyme: hydroxyacylglutathione hydrolase [Escherichia coli], encoded by gloC (b0927), gloB (b0212); cofactors: Zn2+; inhibited by Cu2+; located in cytosol
   enzyme: S-lactoylglutathione hydrolase [Escherichia coli], encoded by yeiG (b2154); located in cytosol
   enzyme: glyoxalase II (cytoplasmic) [Saccharomyces cerevisiae], encoded by glo2 (YDR272W); activated by Zn2+ (allosteric); located in cytoplasm
3. an electron-transfer quinone [out] + (R)-lactate => an electron-transfer quinol [out] + pyruvate (EC 1.1.5.12; RXN-20917)
   no enzyme is linked to this step in the database

Genes (6): glo1, gloA, gloC, yeiG, glo2, gloB
